Ortholog: protein SPT2
KEGG ortholog K15193
Symbol: SPTY2D1, SPT2

Functional classification
* KEGG Orthology (KO) > Brite Hierarchies > Protein families: genetic information processing > Transcription machinery
* Transcription machinery > Eukaryotic type > RNA polymerase II system > Other transcription-related factors > Others

Genes in model organisms
* Homo sapiens (human): SPTY2D1
* Mus musculus (house mouse): Spty2d1
* Drosophila melanogaster (fruit fly): CG5815
* Saccharomyces cerevisiae (budding yeast): SPT2
* Arabidopsis thaliana (thale cress): AT2G22720, AT4G37860
* Rattus norvegicus (rat): Spty2d1
* Danio rerio (zebrafish): spty2d1
* Schizosaccharomyces pombe (fission yeast): spt2
* Oryza sativa japonica (Japanese rice): 4350317, 9272164

References
* Nourani A et al. Evidence that Spt2/Sin1, an HMG-like factor, plays roles in transcription elongation, chromatin structure, and genome stability in Saccharomyces cerevisiae. Mol Cell Biol 26:1496-509 (2006) doi:10.1128/MCB.26.4.1496-1509.2006
* Thebault P et al. Transcription regulation by the noncoding RNA SRG1 requires Spt2-dependent chromatin deposition in the wake of RNA polymerase II. Mol Cell Biol 31:1288-300 (2011) doi:10.1128/MCB.01083-10
